Pathway figure: D1 and D2 dopamine receptor signaling pathways
Paper: Close encounters of the monoamine kind: immune cells betray their nervous disposition. Elizabeth J Meredith, et al. Immunology. 2005 Jul;115(3):289-295. PMC1782168, F2

Caption: Specific – receptor-mediated: Binding of the monoamine to dopamine receptors alters cAMP levels through modulation of adenylate cyclase (AC) – an enzyme to which these receptors couple (via stimulatory or inhibitory G-proteins). Activation of D1-like and D2-like receptors may inhibit T-lymphocyte activity (26) possibly via increases in cAMP levels (24). Co-activation of D1 and D2 dopamine receptors may initiate a unique signalling pathway, not activated by either D1 or D2 receptors alone (). Alternatively, receptor ligation may initiate a signalling pathway that leads to oxidative stress (). Specific – transporter-mediated: Dopamine can be actively internalised by cells that express the dopamine transporter (DAT). Intracellular dopamine may bind directly to cellular components such as GTPases to alter their activity (15) or enter the nucleus () and bind to nuclear elements () to alter transcriptional activity. Cellular dopamine can also chelate iron leading to cell cycle arrest (). Inside the cell, dopamine can be metabolised by enzymes with the generation of reactive oxygen species (ROS) which may damage cellular components leading to cell-cycle arrest or death. Non-specific mechanisms: Extra-cellular dopamine can undergo auto-oxidation to generate quinones, semi-quinones and hydrogen peroxide (). Quinones/semi-quinones may bind to thiol groups on cell-surface proteins and inhibit their activity. Hydrogen peroxide generation from dopamine is toxic to immunocytes (31, 37) possibly through the generation of superoxide and hydroxyl radicals which can damage lipids, proteins or DNA, culminating in cell cycle arrest or death.
